EC 3.4.22.1: cathepsin B

Other names: cathepsin B1
Class: Hydrolases (EC 3.-.-.-) > Acting on peptide bonds (peptidases) (EC 3.4.-.-) > Cysteine endopeptidases (EC 3.4.22.-)
Reaction catalysed:
- Hydrolysis of proteins with broad specificity for peptide bonds. Preferentially cleaves -Arg-Arg-|-Xaa bonds in small molecule substrates (thus differing from cathepsin L). In addition to being an endopeptidase, shows peptidyl-dipeptidase activity, liberating C-terminal dipeptides
Comments:
- An intracellular (lysosomal) enzyme.
- Belongs to peptidase family C1.

Swiss-Prot proteins (11 in 11 organisms):
- Bos taurus (Bovine): CTSB (P07688)
- Coturnix japonica (Japanese quail) (Coturnix coturnix japonica): CTSB (P81494)
- Dictyostelium discoideum (Social amoeba): ctsB (Q54QD9)
- Gallus gallus (Chicken): CTSB (P43233)
- Homo sapiens (Human): CTSB (P07858)
- Macaca fascicularis (Crab-eating macaque) (Cynomolgus monkey): CTSB (Q4R5M2)
- Mus musculus (Mouse): Ctsb (P10605)
- Ovis aries (Sheep): CTSB (P83205)
- Pongo abelii (Sumatran orangutan) (Pongo pygmaeus abelii): CTSB (Q5R6D1)
- Rattus norvegicus (Rat): Ctsb (P00787)
- Sus scrofa (Pig): CTSB (A1E295)
